# Gpd1, glycerol-3-phosphate dehydrogenase 1 (soluble) (Mus musculus)

Lipid-related gene in the LIPID MAPS Proteome Database (LMP001973). Gene ID 14555. UniProt P13707.

Synonyms: AI747587; Gdc-1; Gdc1; mKIAA4010
Alternate names: glycerol-3-phosphate dehydrogenase [NAD(+)], cytoplasmic; GPD-C; GPDH-C; glycerolphosphate dehydrogenase 1, cytoplasmic adult; glycerol phosphate dehydrogenase 1, cytoplasmic adult; glycerol-3-phosphate dehydrogenase [NAD+], cytoplasmic
Map Location: 15 F1-F3 15 56.13 cM
EC Number: 1.1.1.8
Catalytic Activity: sn-glycerol 3-phosphate + NAD(+) = glycerone phosphate + NADH.
Similarity: Belongs to the NAD-dependent glycerol-3-phosphate dehydrogenase family. {ECO:0000305}.
Subcellular Location: Cytoplasm.
Subunit: Homodimer.
KEGG pathways: Glycerophospholipid metabolism
Reactome pathways: Glycerophospholipid biosynthesis; Synthesis of PA
GO function: glycerol-3-phosphate dehydrogenase activity (IEA); glycerol-3-phosphate dehydrogenase [NAD+] activity (IDA); NAD binding (IEA)
GO process: cellular response to cAMP (IDA); cellular response to tumor necrosis factor (IDA); gluconeogenesis (IMP); glycerol-3-phosphate catabolic process (IEA); glycerol-3-phosphate metabolic process (IMP); glycerolipid metabolic process (IEA); glycerophosphate shuttle (IMP); NADH oxidation (IEA); positive regulation of glycolytic process (IMP)
GO component: cytosol (IEA); extracellular vesicular exosome (IEA); glycerol-3-phosphate dehydrogenase complex (TAS); mitochondrion (IDA)
Domains: 6-phosphogluconate dehydrogenase, C-terminal-like; Dehydrogenase, multihelical; Glycerol-3-phosphate dehydrogenase, NAD-dependent; Glycerol-3-phosphate dehydrogenase, NAD-dependent, C-terminal; Glycerol-3-phosphate dehydrogenase, NAD-dependent, N-terminal; Glycerol-3-phosphate dehydrogenase, NAD-dependent, eukaryotic; NAD(P)-binding domain